Variant: RFT1 mutation
KEGG variant 91869v1, Homo sapiens
Type: Loss of function
Gene: RFT1  man(5)GlcNAc(2)-PP-dolichol translocation protein RFT1

[Variations]
- mutations; OmimVar: 611908

[Networks]
- N-Glycan biosynthesis (nt06015)

[Diseases]
- Congenital disorders of glycosylation type I (H00118)

[References]
- Haeuptle MA et al. Human RFT1 deficiency leads to a disorder of N-linked glycosylation. Am J Hum Genet 82:600-6 (2008) PMID:18313027
